Diglycerides
Mus musculus, Comparative Toxicogenomics Database, MeSH D004075

Diglycerides results in increased expression of mRNA:
- Bglap, Runx2 (PMID 22286232)

Interactions in context:
- DGKE protein inhibits the reaction [Phenylephrine results in increased abundance of Diglycerides] (PMID 18487437)
- DGKZ protein inhibits the reaction [Phenylephrine results in increased abundance of Diglycerides] (PMID 16380548)
- JAK2 gene mutant form results in increased abundance of Diglycerides (PMID 28100771)
- Diglycerides affects the reaction [Phenylephrine results in increased localization of PRKCA protein] (PMID 18487437)
- Diglycerides affects the reaction [Phenylephrine results in increased localization of PRKCE protein] (PMID 18487437)

Effects on cell and tissue processes:
- [diisononyl phthalate affects diacylglycerol metabolic process] which affects the abundance of Diglycerides, in Liver, Plasma (PMID 33223173)
- [[Methionine deficiency co-treated with Choline deficiency] affects diacylglycerol metabolic process] which results in increased abundance of Diglycerides, in Liver (PMID 28100771)
- [perfluorooctane sulfonic acid affects diacylglycerol metabolic process] which results in decreased abundance of Diglycerides, in Plasma (PMID 33096110)
- [perfluorooctane sulfonic acid affects diacylglycerol metabolic process] which results in increased abundance of Diglycerides, in Liver (PMID 33096110)
- [[perfluorooctane sulfonic acid co-treated with 3,4,5,3',4'-pentachlorobiphenyl] affects diacylglycerol metabolic process] which results in decreased abundance of Diglycerides, in Plasma (PMID 33096110)
- [[perfluorooctane sulfonic acid co-treated with 3,4,5,3',4'-pentachlorobiphenyl] affects diacylglycerol metabolic process] which results in increased abundance of Diglycerides, in Liver (PMID 33096110)
- [[Dietary Fats co-treated with bisphenol AF] affects lipid metabolic process] which results in decreased abundance of Diglycerides, in Liver (PMID 36632902)
- [[Dietary Fats co-treated with bisphenol F] affects lipid metabolic process] which results in decreased abundance of Diglycerides, in Liver (PMID 36632902)
- Nicotinamide Mononucleotide inhibits the reaction [[Zearalenone affects lipid metabolic process] which results in increased abundance of Diglycerides], in Uterus (PMID 38159578)
- [Zearalenone affects lipid metabolic process] which results in increased abundance of Diglycerides, in Uterus (PMID 38159578)
- [Dietary Fats affects regulation of lipid metabolic process] which results in decreased abundance of Diglycerides, in Colon, Epithelium (PMID 29346762)
